Pathway: EGFR Signaling
Organism: Homo sapiens
SIGNOR pathway: SIGNOR-EGF

The epidermal growth factor receptor (EGFR) signaling pathway regulates growth, survival, proliferation, and differentiation. The binding of extracellular ligands (EGF) induces homo and heterodimerization, transphosphorylation and activation of four ErbB family receptors: EGFR (ErbB1), ErbB2, ErbB3, and ErbB4. These events trigger a cascade of activation of downstream pathways that include, principally, the MAPK, Akt and JNK pathways, culminating in DNA synthesis and cell proliferation.

Causal relations, from stimulus to outcome:
EGF (Pro-epidermal growth factor) [extracellular] up-regulates EGFR [receptor] by binding.
  Evidence (PMID 12648462; Homo sapiens): The mammalian ligands that bind the egf receptor (egfr [her1, erb-b1]) include egf, transforming growth factor- (tgf), heparin-binding egf-like growth factor (hb-egf), amphiregulin (ar), betacellulin (btc), epiregulin (epr), and epigen

EGF [extracellular] up-regulates the activity of EGFR [receptor] by binding.
  Evidence (PMID 12297050; Homo sapiens): Epidermal growth factor (egf) regulates cell proliferation and differentiation by binding to the egf receptor (egfr) extracellular region, comprising domains i-iv, with the resultant dimerization of the receptor tyrosine kinase.

CBLB (E3 ubiquitin-protein ligase CBL-B) down-regulates the activity of EGFR [receptor] by ubiquitination.
  Evidence (PMID 11375397; Homo sapiens, HEK-293 cell): Cbl proteins function as ubiquitin protein ligases for the activated epidermal growth factor receptor and, thus, negatively regulate its activity.

ERRFI1 (ERBB receptor feedback inhibitor 1) destabilizes EGFR [receptor] by binding.
  Evidence (PMID 20421427; Mus musculus, NR-6 cell): We report here an additional mechanism of EGFR suppression mediated by RALT, demonstrating that RALT-bound EGF receptors undergo endocytosis and eventual degradation into lysosomes

ERRFI1 down-regulates EGFR [receptor] by binding.
  Evidence (PMID 11003669; Rattus norvegicus): These data indicate that the gene 33 protein is a feedback inhibitor of ErbB-2 mitogenic function and a suppressor of ErbB-2 oncogenic activity. We propose that the gene 33 protein be renamed with the acronym RALT (receptor-associated late transducer)

ERRFI1 down-regulates the activity of EGFR [receptor] by binding.
  Evidence (PMID 18046415; in vitro): The cytoplasmic protein MIG6 (mitogen-induced gene 6; also known as ERRFI1) interacts with and inhibits the kinase domains of EGFR and ERBB2

EGFR (Epidermal growth factor receptor) [receptor] up-regulates the activity of SHC1 by binding.
  Evidence (PMID 11350724; Homo sapiens): Adaptors such as Shc, Grb2, Crk or the recently characterised Dok-R protein (Jones Dumont 1999) show a modular structure containing protein– protein interaction domains and putative phosphorylation sites and act as signalling platforms which extend the receptor's repertoire of activated intracellular pathways.

EGFR [receptor] up-regulates the activity of GAB1 by phosphorylation at Tyr373 (ASDTDSSyCIPTAGM), Tyr472 (EPIQEANyVPMTPGT), Tyr307 (MRHVSISyDIPPTPG), Tyr589 (SHDSEENyVPMNPNL).
  Evidence (PMID 9890893; Homo sapiens): Gab-1 is a multisubstrate docking protein downstream in the signaling pathways of different receptor tyrosine kinases, including the epidermal growth factor receptor (egfr)the entire protein was phosphorylated by regfr at eight tyrosine residues (y285, y373, y406, y447, y472, y619, y657, and y689).
  Evidence (PMID 10734310; in vitro): Gab1 is also phosphorylated in response to epidermal growth factor (egf) but is unable to induce tubule formation. nine tyrosines are phosphorylated by both receptors. Three of them (y307, y373, y407) bind phospholipase c-gamma (plc-gamma).

EGFR [receptor] up-regulates GAB1 by phosphorylation at Tyr627 (KGDKQVEyLDLDLDS), Tyr285 (TEADGELyVFNTPSG), Tyr447 (SEELDENyVPMNPNS), Tyr659 (VADERVDyVVVDQQK), Tyr406 (DASSQDCyDIPRAFP).
  Evidence (PMID 9890893; Homo sapiens, glioblastoma cell, A-431 cell): Gab-1 is a multisubstrate docking protein downstream in the signaling pathways of different receptor tyrosine kinases, including the epidermal growth factor receptor (egfr)the entire protein was phosphorylated by regfr at eight tyrosine residues (y285, y373, y406, y447, y472, y619, y657, and y689).

EGFR [receptor] up-regulates the activity of JAK2 (indirect).
  Evidence (PMID 15284024; Mus musculus, keratinocyte; JAK activation occurs upon ligand-mediated receptor multimerization because two JAKs are brought into close proximity, allowing trans-phosphorylation. The activated JAKs subsequently phosphorylate additional targets, including both the receptors and the major substrates, STATs.): Two possibilities for STAT activation exist: a janus kinase (JAK)-dependent and a JAK-independent mechanism. Herein, we demonstrate that EGFR overexpression in primary esophageal keratinocytes activates STAT in a JAK-dependent fashion

EGFR [receptor] up-regulates the activity of NCK1 by binding.
  Evidence (PMID 1333047; Mus musculus, NIH-3T3 cell): We show that epidermal growth factor or platelet-derived growth factor stimulation of intact human or murine cells leads to phosphorylation of Nck protein on tyrosine, serine, and threonine residues

EGFR [receptor] acts, with unknown effect, on GRB2 by phosphorylation at Tyr209 (TGMFPRNyVTPVNRN).
  Evidence (PMID 11726515; Homo sapiens, A-431 cell): Phosphorylation of grb2 by bcr/abl or egf receptor reduced its sh3-dependent binding to sos in vivo, but not its sh2-dependent binding to bcr/abl. Tyr209 within the c-terminal sh3 domain of grb2 was identified as one of the tyrosine phosphorylation sites

EGFR [receptor] up-regulates the activity of GRB2 by binding.
  Evidence (PMID 7518560; Mus musculus, NIH-3T3 cell): Erbb1 recruites grb2 through sh2 domain;from these studies, we concluded that grb2 binds directly to the egfr at y-1068, to a lesser extent at y-1086, and indirectly at y-1173. Egfr has six binding sites for the adapter protein grb2, and erbb4 has five, each with different binding strength several tyrosine-based motifs recruit a number of signal transducers to the phosphorylated form of erbb1 such as the adaptor proteins growth-factor-receptor bound-2 (grb2) and src-homology-2-containing (shc).
  Evidence (PMID 16729043; in vitro, HeLa cell): We determined interaction partners to all cytosolic tyrosine residues of the four members of the ErbB-receptor family in an unbiased fashion by quantitative proteomics using pull-down experiments with pairs of phosphorylated and nonphosphorylated synthetic peptides. Each receptor had characteristic preferences for interacting proteins and most interaction partners had multiple binding sites on each receptor. EGFR and ErbB4 had several docking sites for Grb2, while ErbB3 was characterized by six binding sites for PI3K.

EGFR [receptor] up-regulates the activity of MYC [nuclear factor] (indirect).
  Evidence (PMID 26592448; Mus musculus): Instead our data provide novel evidence that EGFR signaling is needed to activate the oncogenic and pro-proliferative transcription factor c-MYC

EGFR [receptor] up-regulates SHC1 by binding.
  Evidence (PMID 7518560; Mus musculus, NIH-3T3 cell): Both competition experiments with synthetic phosphopeptides and dephosphorylation protection analysis demonstrated that y-1173 and y-992 are major and minor binding sites, respectively, for shc on the egfr.

JAK2 (Tyrosine-protein kinase JAK2) up-regulates the activity of PTPN11 by phosphorylation at Tyr304 (PNEPVSDyINANIIM).
  Evidence (PMID 8995399; Chlorocebus aethiops, COS cell): Tyrosine residues 304 and 327 in shp-2 are phosphorylated by jaks, and phosphorylated shp-2 can associate with the downstream adapter protein grb2

NCK1 (SH2/SH3 adapter protein NCK1) up-regulates PAK1 by binding.
  Evidence (PMID 11157752; Homo sapiens): Both nck and grb4 proteins could associate with receptor tyrosine kinases and the sh3-binding proteins pak, sos1, and prk2, and they synergized with v-abl and sos to induce gene expression via the transcription factor elk-1. Association of nck with pak1 may serve to link this important regulatory kinase to cell activation by growth factor receptors.
  Evidence (PMID 8824201; Chlorocebus aethiops): We describe here a specific interaction of the Nck adapter molecule with PAK1 both in vitro and in vivo. Association of Nck with PAK1 may serve to link this important regulatory kinase to cell activation by growth factor receptors.

NCK1 up-regulates the activity of PAK1 by binding.
  Evidence (PMID 10026169; Mus musculus, MEF cell): Both nck and grb4 proteins could associate with receptor tyrosine kinases and the sh3-binding proteins pak, sos1, and prk2, and they synergized with v-abl and sos to induce gene expression via the transcription factor elk-1. Association of nck with pak1 may serve to link this important regulatory kinase to cell activation by growth factor receptors.

SHC1 (SHC-transforming protein 1) up-regulates GRB2 by binding.
  Evidence (PMID 17673906; Mus musculus, 3T3-Swiss albino cell): TGF-beta-induced ShcA phosphorylation induces ShcA association with Grb2 and Sos, thereby initiating the well-characterised pathway linking receptor tyrosine kinases with Erk MAP kinases.
  Evidence (PMID 10207047; Homo sapiens, B-lymphocyte): The results indicate that ship, shc, and grb2 form a ternary complex in stimulated b cells, with grb2 stabilizing the interaction between shc and ship. The interactions between shc, grb2, and ship are therefore analogous to the interactions between shc, grb2, and sos. Shc and grb2 may help to localize ship to the cell membrane, regulating ship's inhibitory function following bcr stimulation.
  Evidence (PMID 24737791; Homo sapiens, T-lymphocyte, leukemia cell, lymphoma cell): The signaling mechanism utilizes an adaptor protein, shc, which binds to a phosphotyrosine residue on the il-2/15r?, Resulting in activation of grb2 and onto akt via the shc-grb2-gab2-pi3k-akt signaling pathway to increase cell proliferation and/or survival

GRB2 (Growth factor receptor-bound protein 2) up-regulates the activity of SOS1 by relocalization.
  Evidence (PMID 23452850; Mus musculus, embryonic cell line; GRB2 associated guanine nucleotide exchange factor Sos activates Ras through the exchange of GDP for GTP): Interaction domains of sos1/grb2 are finely tuned for cooperative control of embryonic stem cell fate.
  Evidence (PMID 8479541; Homo sapiens; GRB2 associated guanine nucleotide exchange factor Sos activates Ras through the exchange of GDP for GTP): Furthermore, our results indicate that the interaction domains of sos1 and grb2 have evolved so as to bind ligands not with maximal strength but with specificities and affinities that maintain cooperativity. Grb2 binds and activates sos, which then activates ras, and this activates p110 independently of p85.

GAB1 (GRB2-associated-binding protein 1) up-regulates PIK3CA by binding.
  Evidence (PMID 11043767; Homo sapiens): We have shown that gab1 colocalizes pi3k with sh2 domain-containing inositol phosphatase (ship) and shp2, two enzymes that regulate pi3k-dependent signaling. The src homology 2 (sh2) domain of the phosphatidylinositol 3-kinase (pi3k) regulatory subunit binds gab1 in a phosphorylation-independent manner. Moreover, the regulatory subunit of pi3k can mediate the association of gab1 and receptor protein-tyrosine kinases including the insulin, egf, and ngf receptors, all of which phosphorylate gab1.

MYC (Myc proto-oncogene protein) [nuclear factor] up-regulates Proliferation (phenotype) (indirect).
  Evidence (PMID 9552384; Homo sapiens): C-myc has emerged as one of the central regulators of mammalian cell proliferation.

PIK3CA (Phosphatidylinositol 4,5-bisphosphate 3-kinase catalytic subunit alpha isoform) up-regulates the quantity of PIP3 (small molecule) [receptor] by chemical modification.
  Evidence (PMID 24647478; Homo sapiens; AKT is a serine-threonine protein kinase that plays important roles in cell growth, proliferation and apoptosis. It is activated after binding to phosphatidylinositol phosphates (PIPs) with phosphate s at positions 3, 4 and 3,4,5 on the inositol ring): Stimulation of tyrosine kinase receptors initiates a signaling cascade that activates pi3k. Activated pi3k uses pip2 to generate pip3, which recruit akt to the plasma membrane through its pleckstrin homology (ph) domain, permitting its activation by pdks.
  Evidence (PMID 24367090; Homo sapiens; AKT is a serine-threonine protein kinase that plays important roles in cell growth, proliferation and apoptosis. It is activated after binding to phosphatidylinositol phosphates (PIPs) with phosphate s at positions 3, 4 and 3,4,5 on the inositol ring): Insulin activation of phosphoinositide 3-kinase (pi3k) signaling regulates glucose homeostasis through the production of phosphatidylinositol 3,4,5-trisphosphate (pip3). The dual-specificity phosphatase and tensin homolog deleted on chromosome 10 (pten) blocks pi3k signaling by dephosphorylating pip3, and is inhibited through its interaction with phosphatidylinositol 3,4,5-trisphosphate-dependent rac exchanger 2

PTPN11 (Tyrosine-protein phosphatase non-receptor type 11) down-regulates the activity of EGFR [receptor] by dephosphorylation at Tyr1016 (DVVDADEyLIPQQGF).
  Evidence (PMID 14560030; Chlorocebus aethiops, COS cell): Inhibition is achieved through the dephosphorylation of RasGAP binding sites at the level of the plasma membrane. We have identified Tyr992 of the epidermal growth factor receptor (EGFR) to be one such site, since its mutation to Phe renders the EGFR refractory to the effect of dominant-negative SHP2. To our knowledge, this is the first report to outline the site and molecular mechanism of action of SHP2 in EGFR signaling,
  Evidence (PMID 12582165; Chlorocebus aethiops, COS cell): Given that substrate trapping occurred in intact cells and that the interaction was very specific, it is highly likely that egfr and gab1 represent physiological shp2 substrates.To further confirm that phosphotyrosyl proteins trapped by SHP2 are target substrates, we carried out an immunocomplex in vitrophosphatase assay.The WT protein partially dephosphorylated both the EGFR and Gab1, whereas the DM protein did not

PTPN11 down-regulates GAB1 by dephosphorylation at Tyr627 (KGDKQVEyLDLDLDS), Tyr659 (VADERVDyVVVDQQK).
  Evidence (PMID 10068651; Homo sapiens): Tyrosine phosphorylation of gab2 was induced by stimulation through gp130, il-2r, il-3r, tpor, scfr, and tcr. Gab1 and gab2 were shown to be substrates for shp-2 in vitro.

PTPN11 down-regulates the activity of GAB1 by dephosphorylation at Tyr589 (SHDSEENyVPMNPNL), Tyr659 (VADERVDyVVVDQQK), Tyr627 (KGDKQVEyLDLDLDS).
  Evidence (PMID 10068651; Homo sapiens): Tyrosine phosphorylation of gab2 was induced by stimulation through gp130, il-2r, il-3r, tpor, scfr, and tcr. Gab1 and gab2 were shown to be substrates for shp-2 in vitro.
  Evidence (PMID 11323411; Homo sapiens): These results suggest that Tyr(P)-627 and Tyr(P)-659 of Gab1 constitute a bisphosphoryl tyrosine-based activation motif (BTAM) that binds and activates SHP2. Thus, physical association of activated SHP2 with Gab1 is necessary and sufficient to mediate the ERK mitogen-activated protein kinase activation. Phosphopeptides derived from Gab1 were dephosphorylated by active SHP2 in vitro.

PTPN11 up-regulates the activity of HRAS by dephosphorylation at Tyr32 (QNHFVDEyDPTIEDS).
  Evidence (PMID 26617336; Homo sapiens, HEK-293 cell): Here we identify SHP2 as the ubiquitously expressed tyrosine phosphatase that preferentially binds to and dephosphorylates Ras to increase its association with Raf and activate downstream proliferative Ras/ERK/MAPK signalling.

PTPN11 down-regulates the activity of SRC by dephosphorylation at Tyr419 (RLIEDNEyTARQGAK).
  Evidence (PMID 18482983; Mus musculus): we identify SHP-2 and PTP-PEST as negative regulators of c-Src kinase   Inactivation of catalytically active c-Src kinase by the phosphatases SHP-2 or PTP-PEST by dephosphorylation of the tyrosine residue Tyr-416 within the c-Src kinase domain prevents the phosphorylation of villin

SOS1 (Son of sevenless homolog 1) up-regulates the activity of HRAS as a guanine nucleotide exchange factor.
  Evidence (PMID 23132018; Homo sapiens): The enhancement of H-Ras GTP levels induced by oncogenic K-Ras was abrogated when the expression of endogenous Sos was suppressed, implicating Sos as an essential intermediate in the cross talk between oncogenic K-Ras and WT H-Ras.

PAK1 (Serine/threonine-protein kinase PAK 1) up-regulates the activity of MAP3K1 by phosphorylation at Ser67 (RQLRKVRsVELDQLP).
  Evidence (PMID 12228228; Homo sapiens, HEK-293 cell): We found that pak1 phosphorylated mekk1 on serine 67 of its amino-terminal regulatory domain. mekk1 activity was increased modestly following pak phosphorylation.

PIP3 (small molecule) [receptor] up-regulates the activity of PDPK1 by relocalization.
  Evidence (PMID 9637919; Chlorocebus aethiops): In response to PDGF, binding of ptdlns (3,4,5)p3 and/or ptdlns(3,4)p2 to the PH domain of PDK-1 causes its translocation to the plasma membrane where it co-localises with PKB, significantly contributing to the scale of PKB activation.
  Evidence (PMID 21798082; Homo sapiens): Pip3 acts in turn as a docking site for two kinases, phosphoinositide-dependent kinase 1 (PDK1) and AKT, and the subsequent phosphorylation of AKT at serine 308 by PDK1, leading to AKT activation.

PIP3 (small molecule) [receptor] up-regulates the activity of PDPK1 by chemical activation.
  Evidence (PMID 9094314; in vitro): We tested the kinase in the presence of several inositol phospholipids and found that only low micromolar concentrations of the D enantiomers of either phosphatidylinositol 3,4,5-triphosphate (PtdIns(3,4,5)P3) or PtdIns(3,4)P2 were effective in potently activating the kinase, which has been named PtdIns(3,4,5)P3-dependent protein kinase-1 (PDK1)

HRAS (GTPase HRas) up-regulates PIK3CA by binding.
  Evidence (PMID 8052307; Homo sapiens): In vivo, dominant negative ras mutant n17 inhibits growth factor induced production of 3' phosphorylated phosphoinositides in pc12 cells, and transfection of ras, but not raf, into cos cells results in a large elevation in the level of these lipids. Grb2 binds and activates sos, which then activates ras, and this activates p110 independently of p85. it was also described that ras interacts with pi3k in a direct manner. lysine residue 227 is essential for the interaction of ras with pi3k

HRAS up-regulates the activity of PIK3CA by binding.
  Evidence (PMID 8052307; Chlorocebus aethiops, COS cell): In vivo, dominant negative ras mutant n17 inhibits growth factor induced production of 3' phosphorylated phosphoinositides in pc12 cells, and transfection of ras, but not raf, into cos cells results in a large elevation in the level of these lipids. Grb2 binds and activates sos, which then activates ras, and this activates p110 independently of p85. it was also described that ras interacts with pi3k in a direct manner. lysine residue 227 is essential for the interaction of ras with pi3k

HRAS up-regulates the activity of BRAF by binding.
  Evidence (PMID 21779497; Homo sapiens): The raf family of proteins (raf-1, a-raf, and b-raf) is serine/threonine kinases that bind to the effector region of ras-gtp, thus inducing translocation of the protein to the plasma membrane. Once there, raf proteins are activated and phosphorylated by different protein kinases.

HRAS up-regulates BRAF by binding.
  Evidence (PMID 7706312; Mus musculus, NIH-3T3 cell): Association of B-Raf with immobilized Ras occurred independently of prior stimulation of cells with serum, suggesting that primarily the production of GTP-Ras by mitogen stimulation is critical for the formation of B-Raf_GTP-Ras complexes.
  Evidence (PMID 18098337; Homo sapiens): BRAF kinase is a downstream target of KRAS and activates the MAPK pathway.

SRC (Proto-oncogene tyrosine-protein kinase Src) up-regulates the activity of SHC1 by phosphorylation at Tyr350 (EPPDHQYyNDFPGKE), Tyr349 (EEPPDHQyYNDFPGK).
  Evidence (PMID 8939605; Homo sapiens): Here, we report the identification of two major and novel Shc tyrosine phosphorylation sites, Y239 and Y240. Y239/240 are co-ordinately phosphorylated by the src protein-tyrosine kinase in vitro, and in response to epidermal growth factor stimulation or in v-src-transformed cells in vivo. phosphorylation of y317 has been implicated in grb2 binding and activation of the ras pathway.

SRC down-regulates the activity of HRAS by phosphorylation at Tyr32 (QNHFVDEyDPTIEDS).
  Evidence (PMID 25157176; Homo sapiens, HEK-293 cell): Src binds to and phosphorylates GTP-, but not GDP-, loaded Ras on a conserved Y32 residue within the switch I region in vitro and that in vivo, Ras-Y32 phosphorylation markedly reduces the binding to effector Raf and concomitantly increases binding to GTPase-activating proteins and the rate of GTP hydrolysis

SRC up-regulates the activity of STAT3 by phosphorylation at Tyr705 (DPGSAAPyLKTKFIC).
  Evidence (PMID 14551213; Homo sapiens, HEK-293 cell): In the present study, we have delineated the mechanism by which Galpha16 stimulates STAT3 in human embryonic kidney 293 cells. A constitutively active Galpha16 mutant, Galpha16QL, stimulated STAT3-dependent luciferase activity as well as the phosphorylation of STAT3 at both Tyr705 and Ser727.The involvement of tyrosine kinases such as c-Src and Janus kinase 2 and 3 (JAK2 and JAK3) in Galpha16QL-induced activation of STAT3 was illustrated by the combined use of selective inhibitors and dominant negative mutants.
  Evidence (PMID 9566874; Mus musculus, NIH-3T3 cell): Previous studies have demonstrated that one STAT family member, Stat3, possesses constitutively elevated tyrosine phosphorylation and DNA-binding activity in fibroblasts stably transformed by the Src oncoprotein.We conclude that Stat3 activation by the Src oncoprotein leads to specific gene regulation and that Stat3 is one of the critical signaling pathways involved in Src oncogenesis.

MAP3K1 (Mitogen-activated protein kinase kinase kinase 1) up-regulates the activity of MEK1/2 (protein family) by phosphorylation.
  Evidence (PMID 8131746; Mus musculus, NIH-3T3 cell): Phosphorylation at ser-218 and ser-222 by map kinase kinase kinases (raf or mekk1) positively regulates mek1 kinase activity.

MAP3K1 up-regulates the activity of MAP2K4 by phosphorylation at Thr261 (LVDSIAKtRDAGCRP).
  Evidence (PMID 9712898; Homo sapiens): The gck-ctd-mekk1 interaction is sufficiently stable to support mekk1 s phosphorylation of its substrate, sek1
  Evidence (PMID 9712898; Homo sapiens): The gck-ctd-mekk1 interaction is sufficiently stable to support mekk1 s phosphorylation of its substrate, SEK1

PDPK1 (3-phosphoinositide-dependent protein kinase 1) up-regulates the activity of AKT (protein family) by phosphorylation at Thr308 (KDGATMKtFCGTPEY).
  Evidence (PMID 10226025; Rattus norvegicus, brain): Protein kinase B (PKB) is activated by phosphorylation of Thr308 and of Ser473. Thr308 is phosphorylated by the 3-phosphoinositide-dependent protein kinase-1 (PDK1) but the identity of the kinase that phosphorylates Ser473 (provisionally termed PDK2) is unknown.
  Evidence (PMID 9512493; Homo sapiens, muscle, skeletal muscle, myotube): The activation of PKBbeta and PKBamma by PDK11 was accompanied by the phosphorylation of the residues equivalent to Thr308 in PKBalpha, namely Thr309 (PKBbeta) and Thr305 (PKBgamma)
  Evidence (PMID 15743829; Homo sapiens): 3-phosphoinositide-dependent kinase 1 (PDK1) phosphorylates the activation loop of a number of protein serine/threonine kinases of the AGC kinase superfamily, including protein kinase B (PKB; also called Akt),

BRAF (Serine/threonine-protein kinase B-raf) up-regulates the activity of MEK1/2 (protein family) by phosphorylation.
  Evidence (PMID 8131746; Mus musculus): Activation of mek family kinases requires phosphorylation of two conserved ser/thr residueserine residues 218 and 222 of human mek1 are the primary sites for phosphorylation by c-raf.
  Evidence (PMID 8413257; in vitro): Raf-1 phosphorylation of MEK activated it, as judged by its ability to stimulate the phosphorylation of myelin basic protein by glutathione S-transferase-ERK1.

BRAF up-regulates MEK1/2 (protein family) by phosphorylation.
  Evidence (PMID 8668348; Homo sapiens): We show that, consequently, b-raf interacts with mek-1 and mek-2 with a better affinity than does c-raf-1, thus strengthening the notion that b-raf is a stronger mek activator than c-raf-l.

STAT3 (Signal transducer and activator of transcription 3) up-regulates Proliferation (phenotype) (indirect).
  Evidence (PMID 25194572; Homo sapiens, satellite cell): STAT3 signaling controls satellite cell expansion and skeletal muscle repair

MAP2K4 (Dual specificity mitogen-activated protein kinase kinase 4) up-regulates the activity of MAPK8 by phosphorylation at Tyr185 (TSFMMTPyVVTRYYR), Thr183 (AGTSFMMtPYVVTRY).
  Evidence (PMID 9724739; Homo sapiens, HEK-293 cell): MKK4/7, in turn, phosphorylates JNK on residues 183 and 185 (17 –20). Activated JNK phosphorylates its substrates, c-Jun, ATF2, ELK1, and p53
  Evidence (PMID 11062067; in vitro): Stress-activated protein kinase 1 (SAPK1), also called c-Jun N-terminal kinase (JNK), becomes activated in vivo in response to pro-inflammatory cytokines or cellular stresses. Its full activation requires the phosphorylation of a threonine and a tyrosine residue in a Thr-Pro-Tyr motif, which can be catalysed by the protein kinases mitogen-activated protein kinase kinase (MKK)4 and MKK7. Here we report that MKK4 shows a striking preference for the tyrosine residue (Tyr-185), and MKK7 a striking preference for the threonine residue (Thr-183) in three SAPK1/JNK1 isoforms tested (JNK1 alpha 1, JNK2 alpha 2 and JNK3 alpha 1).

MEK1/2 (protein family: MAP2K2, MAP2K1) up-regulates ERK1/2 (protein family) by phosphorylation.
  Evidence (PMID 11971971; Homo sapiens): Mapk1 is phosphorylated by map2k1/mek1 and map2k2/mek2 on thr-185 and tyr-187 in response to external stimuli like insulin or ngf. Both phosphorylations are required for activity.

MAPK8 (Mitogen-activated protein kinase 8) up-regulates the activity of STAT3 by phosphorylation at Ser727 (NTIDLPMsPRTLDSL).
  Evidence (PMID 23255093; Homo sapiens, BEAS-2B cell): Transfection of the cells with sirna specific for jnk1 revealed that jnk silencing reduced serine727 phosphorylation of stat3,

MAPK8 up-regulates the activity of JUN [nuclear factor] by phosphorylation at Ser73 (VGLLKLAsPELERLI), Ser63 (KNSDLLTsPDVGLLK).
  Evidence (PMID 8137421; Chlorocebus aethiops, COS-7 cell): JNK1 binds to the c-Jun transactivation domain and phosphorylates it on Ser-63 and Ser-73. The effect on AP-1 transcriptional activity results, in part, from enhanced phosphorylation of the c-Jun NH2-terminal activation domain.
  Evidence (PMID 8137421; Chlorocebus aethiops, COS cell): The jnk-mediated phosphorylation of both ser63 and ser73 within the transactivation domain of c-jun potentiates its transcriptional activity.

MAPK8 up-regulates the activity of ELK1 [nuclear factor] by phosphorylation at Ser389 (LSPIAPRsPAKLSFQ).
  Evidence (PMID 7651411; Homo sapiens, HeLa cell): However, both of these stimuli strongly activate two other mapks, jnk1 and jnk2, and stimulate elk-1 transcriptional activity and phosphorylation jnk phosphorylation sites include ser383 and ser389, the major residues whose phosphorylation is responsible for enhancement of elk-1 trascriptional activity.
  Evidence (PMID 8846788; Homo sapiens, HeLa cell): We find that the JNKs are the predominant Elk-1 activation domain kinases in extracts of UV-irradiated cells and that immunopurified JNK1/2 phosphorylate Elk-1 on the same major sites recognized by ERK1/2, that potentiate its transcriptional activity.

MAPK8 up-regulates ELK1 [nuclear factor] by phosphorylation at Ser383 (IHFWSTLsPIAPRSP).
  Evidence (PMID 8846788; Homo sapiens): However, both of these stimuli strongly activate two other mapks, jnk1 and jnk2, and stimulate elk-1 transcriptional activity and phosphorylation jnk phosphorylation sites include ser383 and ser389, the major residues whose phosphorylation is responsible for enhancement of elk-1 trascriptional activity.

ERK1/2 (protein family: MAPK3, MAPK1) down-regulates the activity of SOS1 by phosphorylation at Ser1167 (ESAPAESsPSKIMSK), Ser1197 (KAYSPRYsISDRTSI), Ser1132 (TLPHGPRsASVSSIS).
  Evidence (PMID 8816480; Chlorocebus aethiops, COS cell): In this report, we describe the identification of five map kinase sites (s-1137, s-1167, s-1178, s-1193, and s-1197) on hsos1Replacing the MAP kinase phosphorylation sites with alanine residues results in an increase in the binding affinity of Grb2 to hSos1

ERK1/2 (protein family) down-regulates BRAF by phosphorylation at Thr401 (STTGLSAtPPASLPG).
  Evidence (PMID 21135229; Homo sapiens): We show that b-raf is a calcineurin substrate;among calcineurin target residues on b-raf is t401, a site of negative feedback phosphorylation by erk1/2. Blocking calcineurin activity in _ cells prevents dephosphorylation of b-raf t401 and decreases b-raf and erk1/2 activities.

ERK1/2 (protein family) up-regulates the activity of FOS [nuclear factor] by phosphorylation at Thr331 (CTPVVTCtPSCTAYT), Thr325 (TELEPLCtPVVTCTP), Ser374 (PSSDSLSsPTLLAL).
  Evidence (PMID 12972619; Homo sapiens): In a previous study we have observed that exposure of nih 3t3 cells to pdgf or serum leads to c-fos phosphorylation by erk on specific residues, thr232, thr325, thr331, and ser374, within the cooh-terminal c-fos tad we have recently shown that erk phosphorylates multiple residues within the carboxylterminal transactivation domain (tad) of c-fos, thus resulting in its increased transcriptional activity.

ERK1/2 (protein family) up-regulates FOS [nuclear factor] by phosphorylation at Thr232 (GGLPEVAtPESEEAF).
  Evidence (PMID 7816602; Homo sapiens): Phosphorylation of the c-fos and c-jun hob1 motif stimulates its activation capacity here we show that the hob1-containing activation domain of c-fos is stimulated by ha-ras in vivo and phosphorylated by a map kinase family member in vitro and that mutating t232 to ala abolishes both functions.

ERK1/2 (protein family) up-regulates ELK1 [nuclear factor] by phosphorylation at Ser389 (LSPIAPRsPAKLSFQ), Thr336 (GGPGPERtPGSGSGS), Ser324 (RDLELPLsPSLLGGP), Ser422 (LSTPVVLsPGPQKP), Ser383 (IHFWSTLsPIAPRSP).
  Evidence (PMID 7889942; Homo sapiens): Erki phosphorylates five c-terminal sites in elk-i (s324, t336, s383, s389 and s422) with varying degrees of efficiency.
  Evidence (PMID 7618106; Homo sapiens): The tcf protein elk-1 is phosphorylated by the jnk and erk groups of mitogen-activated protein (map) kinases causing increased dna binding, ternary complex formation, and transcriptional activation

AKT (protein family: AKT1, AKT2, AKT3) down-regulates MAP2K4 by phosphorylation at Ser80 (IERLRTHsIESSGKL).
  Evidence (PMID 11707464; Homo sapiens, HEK-293 cell): Akt phosphorylated sek1 on serine 78.

AKT (protein family) up-regulates the activity of mTORC1 (complex) by phosphorylation.
  Evidence (PMID 19593385; Mus musculus, 3T3-L1 cell): In examining the requirements for different Akt-mediated phosphorylation sites on TSC2, we find that only TSC2 mutants lacking all five previously identified Akt sites fully block insulin-stimulated mTORC1 signaling in reconstituted Tsc2 null cells, and this mutant also inhibits adipogenesis
  Evidence (PMID 20138985; Homo sapiens, muscle, skeletal muscle, myotube): Pras40 is an insulin-regulated inhibitor of the mtorc1 protein kinase. Insulin stimulates akt/pkb-mediated phosphorylation of pras40, which prevents its inhibition of mtorc1 in cells and in vitro. Phosphorylation of pras40 on thr246 by pkb/akt facilitates efficient phosphorylation of ser183 by mtorc1.

mTORC1 (complex: MTOR, RPTOR, DEPTOR, AKT1S1, MLST8) up-regulates Proliferation (phenotype) (indirect).
  Evidence (PMID 20508131; Homo sapiens, HEK-293 cell): The mammalian target of rapamycin complex 1 (mTORC1) integrates mitogen and nutrient signals to control cell proliferation and cell size.
  Evidence (PMID 15829723; Homo sapiens, skeletal muscle): Phosphorylation of mTOR by Akt leads to mTOR activation (40, 52) and the subsequent activation of p70S6K (47). This latter event has great potential importance for the promotion of muscle growth by the IGF-I/Akt/mTOR pathway, because p70S6k is a potent stimulator of protein synthesis that can be activated by increases in muscle contraction

FOS (Protein c-Fos) [nuclear factor] up-regulates the activity of JUN [nuclear factor] by binding.
  Evidence (PMID 2516828; Mus musculus): The cFos proto-oncoprotein associates with cJun to form a heterodimer with increased DNA binding and transcriptional activities.

JUN (Transcription factor Jun) [nuclear factor] up-regulates Proliferation (phenotype) (indirect).
  Evidence (PMID 9878062; Homo sapiens): Functional data suggest that c-Jun is not merely a target for activation by many of the extracellular stimuli, but that it plays a role in mediating the cellular response. In the case of growth control, three lines of evidence suggest that the transcription factor AP-1, which is composed of Fos–Jun and Jun–Jun dimers, mediates cell proliferation in response to external growth signals in the form of peptide growth factors.

ELK1 (ETS domain-containing protein Elk-1) [nuclear factor] up-regulates Cell_growth (phenotype) (indirect).
  Evidence (PMID 23426362; Homo sapiens): AR required ELK1 to up-regulate a major subset of its target genes that was strongly and primarily enriched for cell growth functions

Genes: AKT1, AKT1S1, AKT2, AKT3, BRAF, CBLB, DEPTOR, EGF, EGFR, ELK1, ERRFI1, FOS, GAB1, GRB2, HRAS, JAK2, JUN, MAP2K1, MAP2K2, MAP2K4, MAP3K1, MAPK1, MAPK3, MAPK8, MLST8, MTOR, MYC, NCK1, PAK1, PDPK1, PIK3CA, PTPN11, RPTOR, SHC1, SOS1, SRC, STAT3